MNXR165809: 23S rRNA (adenine(1618)-N(6))-methyltransferase

Reaction: adenosine(1618) in 23S rRNA + S-adenosyl-L-methionine = N(6)-methyladenosine(1618) in 23S rRNA + S-adenosyl-L-homocysteine
Not balanced or not checked.
Compounds:
- adenosine(1618) in 23S rRNA (MNXM1089990; rheaG:10229)
- S-adenosyl-L-methionine (MNXM1363767; chebi:59789), C15H23N6O5S, charge 1, SMILES C[S+](CC[C@H]([NH3+])C(=O)[O-])C[C@H]1O[C@@H](N2C=NC3=C2N=CN=C3N)[C@H](O)[C@@H]1O
- N(6)-methyladenosine(1618) in 23S rRNA (MNXM1089991; rheaG:10231)
- S-adenosyl-L-homocysteine (MNXM1102167; chebi:57856), C14H20N6O5S, charge 0, SMILES NC1=NC=NC2=C1N=CN2[C@@H]1O[C@H](CSCC[C@H]([NH3+])C(=O)[O-])[C@@H](O)[C@H]1O
EC numbers: 2.1.1.181 (23S rRNA (adenine(1618)-N(6))-methyltransferase)

The same reaction in each source database:
- Rhea 16497: adenosine(1618) in 23S rRNA + S-adenosyl-L-methionine = N(6)-methyladenosine(1618) in 23S rRNA + S-adenosyl-L-homocysteine + H(+)
